# References for The Putative Mg2+ Transporter-C (MgtC) Family (TC 9.B.20)

Alix, E. and A.B. Blanc-Potard. (2007). MgtC: a key player in intramacrophage survival. Trends Microbiol. 15: 252-256.
Bernut, A., C. Belon, C. Soscia, S. Bleves, and A.B. Blanc-Potard. (2015). Intracellular phase for an extracellular bacterial pathogen: MgtC shows the way. Microb Cell 2: 353-355.
Gastebois, A., A.B. Blanc Potard, S. Gribaldo, R. Beau, J.P. Latgé, and I. Mouyna. (2011). Phylogenetic and functional analysis of Aspergillus fumigatus MGTC, a fungal protein homologous to a bacterial virulence factor. Appl. Environ. Microbiol. 77: 4700-4703.
Günzel, D., L.M. Kucharski, D.G. Kehres, M.F. Romero, and M.E. Maguire. (2006). The MgtC virulence factor of Salmonella enterica serovar Typhimurium activates Na(+),K(+)-ATPase. J. Bacteriol. 188: 5586-5594.
Ishijima, S., M. Uda, T. Hirata, M. Shibata, N. Kitagawa, and I. Sagami. (2015). Magnesium uptake of Arabidopsis transporters, AtMRS2-10 and AtMRS2-11, expressed in Escherichia coli mutants: Complementation and growth inhibition by aluminum. Biochim. Biophys. Acta. 1848: 1376-1382.
Lee, E.J. and E.A. Groisman. (2010). An antisense RNA that governs the expression kinetics of a multifunctional virulence gene. Mol. Microbiol. 76: 1020-1033.
Lee, J.W. and E.J. Lee. (2015). Regulation and function of the Salmonella MgtC virulence protein. J Microbiol 53: 667-672.
Mates, A.K., A.K. Sayed, and J.W. Foster. (2007). Products of the Escherichia coli acid fitness island attenuate metabolite stress at extremely low pH and mediate a cell density-dependent acid resistance. J. Bacteriol. 189: 2759-2768.
Moncrief, M.B.C. and M.E. Maguire (1998). Magnesium and the role of mgtC in growth of Salmonella typhimurium. Infect. Immun. 66: 3802-3809.
Nicholson, M.L. and D.E. Laudenbach (1995). Genes encoded on a cyanobacterial plasmid are transcriptionally regulated by sulfur availability and CysR. J. Bacteriol. 177: 2143-2150.
Park, M., D. Nam, D.H. Kweon, and D. Shin. (2018). ATP reduction by MgtC and Mg homeostasis by MgtA and MgtB enables Salmonella to accumulate RpoS upon low cytoplasmic Mg stress. Mol. Microbiol. 110: 283-295.
Pontes, M.H., E.J. Lee, J. Choi, and E.A. Groisman. (2015). Salmonella promotes virulence by repressing cellulose production. Proc. Natl. Acad. Sci. USA 112: 5183-5188.
Retamal, P., M. Castillo-Ruiz, and G.C. Mora. (2009). Characterization of MgtC, a virulence factor of Salmonella enterica Serovar Typhi. PLoS One 4: e5551.
Snavely, M.D., C.G. Miller, and M.E. Maguire. (1991). The mgtB Mg2+ transport locus of Salmonella typhimurium encodes a P-type ATPase. J. Biol. Chem. 266: 815-823.
Yang, Y., G. Labesse, S. Carrère-Kremer, K. Esteves, L. Kremer, M. Cohen-Gonsaud, and A.B. Blanc-Potard. (2012). The C-terminal domain of the virulence factor MgtC is a divergent ACT domain. J. Bacteriol. 194: 6255-6263.